Regulator: 58131-57-0
Type: chemical
Organism: Homo sapiens
Identifier: CID:42640

Targets:
1. 58131-57-0 (chemical) down-regulates MDM4 by chemical inhibition. Other
2. 58131-57-0 (chemical) down-regulates the activity of MDM4 by chemical inhibition. PMID 21075910